# The Putative Calcium Binding Protein with Similarity to the C-termini of Anoctamins (1.A.17.5) (CBP) Family (TC 9.B.306)

Transporter Classification Database family. Class 9: Incompletely Characterized Transport Systems; subclass 9.B: Putative transport proteins. 18 transport systems.

9.B.306.1.1  Uncharacterized protein of 152 aas and 5 TMSs.
  Example: UP of Anaerolineaceae bacterium 4572_5.2 (marine sediment metagenome)
  Protein: OQY35587 - OQY35587.1 hypothetical protein B6243_04755 - Anaerolineaceae bacterium 4572_5.2 - 5 TMS

9.B.306.1.2  Uncharacterized protein of 146 aas and 5 TMSs
  Example: UP of Chloroflexi bacterium
  Protein: PKO14346.1 - hypothetical protein CVU39_15025 - Chloroflexi bacterium HGW-Chloroflexi-10 - 5 TMS

9.B.306.1.3  Uncharacterized class A beta-lactamase-related serine hydrolase with 514 aas and 7 TMSs in a 1 (N-terminal) + 6 TMSs (residues 340 - 500) with a beta-lactamase domain.
  Example: β-Lactamase of Anaerolineales bacterium
  Protein: WP_116717487 - WP_116717487.1 class A beta-lactamase-related serine hydrolase - Anaerolineales bacterium - 6 TMS

9.B.306.1.4  Uncharacterized protein of 144 aas and 5 TMSs
  Example: UP of Trichococcus ilyis
  Protein: WP_068621973.1 - hypothetical protein - Trichococcus ilyis - 5 TMS

9.B.306.1.5  Uncharacterized protein of 149 aas and 5 TMSs.
  Example: UP of Melioribacter roseus
  Protein: WP_014856593.1 - hypothetical protein - Melioribacter roseus - 5 TMS

9.B.306.1.6  Uncharacterized protein of 147 aas and 5 TMSs.
  Example: UP of Candidatus Thorarchaeota archaeon SMTZ-45 (sediment metagenome)
  Protein: KXH70094.1 - hypothetical protein AM326_04520 - Candidatus Thorarchaeota archaeon SMTZ-45 - 5 TMS

9.B.306.1.7  Uncharacterized protein of 65 aas and 2 TMSs. These two TMSs correspond to the last two TMSs of the other homologues. It could be a real protein, or it could be a fragment.
  Example: UP of Mesotoga infera
  Protein: SSC12738.1 - protein of unknown function - Mesotoga infera - 2 TMS

9.B.306.1.8  Uncharacterized protein of 87 aas and 2 TMSs. This protein is homologous to other members of the UPSA family with the greatest similarity to the 2 TMS homologue with TC # 9.B.306.1.7 (68% identity).
  Example: UP of Chloroflexi bacterium RBG_13_51_36 (sediment metagenome)
  Protein: OGN96562.1 - hypothetical protein A2Z77_00930 - Chloroflexi bacterium RBG_13_51_36 - 1 TMS

9.B.306.1.9  Uncharacterized protein of 156 aas and 5 TMSs
  Example: UP of Candidatus Atribacteria bacterium CG2_30_33_13 (groundwater metagenome)
  Protein: OIP72973.1 - hypothetical protein AUK42_01565 - Candidatus Atribacteria bacterium CG2_30_33_13 - 5 TMS

9.B.306.2.1  Uncharacterized protein of 140 aas and 5 TMSs
  Example: UP of Phycicoccus sp. Soil748
  Protein: WP_056884399.1 - hypothetical protein - Phycicoccus sp. Soil748 - 5 TMS

9.B.306.2.2  Uncharacterized protein of 148 aas and 5 TMSs
  Example: UP of Longilinea arvoryzae
  Protein: WP_075073052.1 - hypothetical protein - Longilinea arvoryzae - 5 TMS

9.B.306.2.3  Uncharacterized protein of 143 aas and 5 TMSs
  Example: UP of Mesotoga infera
  Protein: SSC11869.1 - membrane protein of unknown function - Mesotoga infera - 5 TMS

9.B.306.2.4  Uncharacterized protein of 152 aas and 5 TMSs
  Example: UP of Theionarchaea archaeon DG-70
  Protein: KYK32636.1 - hypothetical protein AYK18_15750 - Theionarchaea archaeon DG-70 - 5 TMS

9.B.306.2.5  Uncharacterized protein of 155 aas and 5 TMSs
  Example: UP of Arthrobacter sp. TB 26
  Protein: WP_024367557.1 - hypothetical protein - Arthrobacter sp. TB 26 - 5 TMS

9.B.306.3.1  Uncharacterized protein of 161 aas and 5 TMSs.
  Example: UP of Thermoplasmatales archaeon SM1-50 (sediment metagenome)
  Protein: KYK24368.1 - hypothetical protein AYK25_00605 - Thermoplasmatales archaeon SM1-50 - 5 TMS

9.B.306.3.2  Uncharacterized protein of 169 aas and 5 TMSs.
  Example: uP of Candidatus Bathyarchaeota archaeon RBG_16_57_9 (subsurface metagenome)
  Protein: OGD45927.1 - hypothetical protein A3K69_04455 - Candidatus Bathyarchaeota archaeon RBG_16_57_9 - 5 TMS

9.B.306.4.1  Putative membrane-bound PQQ-dependent dehydrogenase of the glucose/quinate/shikimate family. The N-terminal TMSs may be homologous to other members of the CBP family, but this has not been established.
  Example: PQQ-dependent dehydrogenase of Serratia sp. M24T3
  Protein: WP_009638382.1 - membrane-bound PQQ-dependent dehydrogenase, glucose/quinate/shikimate family - Serratia sp. M24T3 - 5 TMS

9.B.306.4.2  Pyrroloquinoline quinone-dependent dehydrogenase of 796 aas and 5 N-terminal TMSs that may be homologous to the 5 TMSs of the CBP family.
  Example: PQQ DH of E. coli
  Protein: WP_097342623.1 - pyrroloquinoline quinone-dependent dehydrogenase - Escherichia coli - 5 TMS